TRIM42: innate immunity interactions
Curated in InnateDB. Organism: Homo sapiens.

- TRIM23 interacts with TRIM42 (physical association). two hybrid, PMID 25416956